Tropane, piperidine and pyridine alkaloid biosynthesis in Rothia mucilaginosa ATCC 25296
Subsystem of iRM23NL: Genome-scale metabolic model of Rothia mucilaginosa DSM20746 (BioModels MODEL2310240001), a genome-scale metabolic model of Rothia mucilaginosa ATCC 25296. It holds 1 reaction and 1 gene.

1. Phenylalanine transaminase, EC 2.6.1.1, 2.6.1.5, 2.6.1.57, 2.6.1.9
   2-Oxoglutarate + L-Phenylalanine <-> L-Glutamate + Phenylpyruvate  (cytosol)
   Genes: ROTMU0001_RS04385